Pathway: protein glycosylation
Organism: Mus musculus (Mouse) (part 5 of 6)

Class: Protein modification

Member: Dolichyl-diphosphooligosaccharide--protein glycosyltransferase subunit 1, gene Rpn1, UniProt Q91YQ5
  Location: Endoplasmic reticulum membrane; Single-pass type I membrane protein
  Function: Subunit of the oligosaccharyl transferase (OST) complex that catalyzes the initial transfer of a defined glycan (Glc(3)Man(9)GlcNAc(2) in eukaryotes) from the lipid carrier dolichol-pyrophosphate to an asparagine residue within an Asn-Xaa-Ser/Thr consensus motif in nascent polypeptide chains, the first step in protein N-glycosylation. N-glycosylation occurs cotranslationally and the complex associates with the Sec61 complex at the channel-forming translocon complex that mediates protein translocation across the endoplasmic reticulum (ER). All subunits are required for a maximal enzyme activity.
  Evidence for the pathway: by similarity
Member: Dolichyl-diphosphooligosaccharide--protein glycosyltransferase subunit 2, gene Rpn2, UniProt Q9DBG6
  Location: Endoplasmic reticulum. Endoplasmic reticulum membrane; Multi-pass membrane protein
  Function: Subunit of the oligosaccharyl transferase (OST) complex that catalyzes the initial transfer of a defined glycan (Glc(3)Man(9)GlcNAc(2) in eukaryotes) from the lipid carrier dolichol-pyrophosphate to an asparagine residue within an Asn-Xaa-Ser/Thr consensus motif in nascent polypeptide chains, the first step in protein N-glycosylation. N-glycosylation occurs cotranslationally and the complex associates with the Sec61 complex at the channel-forming translocon complex that mediates protein translocation across the endoplasmic reticulum (ER). All subunits are required for a maximal enzyme activity.
  Evidence for the pathway: by similarity
Member: Ribitol-5-phosphate xylosyltransferase 1, gene Rxylt1, UniProt Q8VDX6, EC 2.4.2.61
  3-O-[Rib-ol-P-Rib-ol-P-3-beta-D-GalNAc-(1->3)-beta-D-GlcNAc-(1->4)-(O-6-P-alpha-D-Man)]-Thr-[protein] + UDP-alpha-D-xylose => 3-O-[beta-D-Xyl-(1->4)-Rib-ol-P-Rib-ol-P-3-beta-D-GalNAc-(1->3)-beta-D-GlcNAc-(1->4)-(O-6-P-alpha-D-Man)]-Thr-[protein] + UDP + H(+) [RHEA:57880]
  Location: Golgi apparatus membrane; Single-pass type II membrane protein
  Function: Acts as a UDP-D-xylose:ribitol-5-phosphate beta1,4-xylosyltransferase, which catalyzes the transfer of UDP-D-xylose to ribitol 5-phosphate (Rbo5P) to form the Xylbeta1-4Rbo5P linkage on O-mannosyl glycan. Participates in the biosynthesis of the phosphorylated O-mannosyl trisaccharide (N-acetylgalactosamine-beta-3-N-acetylglucosamine-beta-4-(phosphate-6-)mannose), a carbohydrate structure present in alpha-dystroglycan (DAG1), which is required for binding laminin G-like domain-containing extracellular proteins with high affinity.
  Evidence for the pathway: by similarity
Member: Galactoside 2-alpha-L-fucosyltransferase Sec1, gene Sec1, UniProt P97353, EC 2.4.1.-
  a ganglioside GM1 + GDP-beta-L-fucose => a ganglioside Fuc-GM1 + GDP + H(+) [RHEA:48292]
  Location: Golgi apparatus, Golgi stack membrane; Single-pass type II membrane protein
Member: Polyprenal reductase, gene Srd5a3, UniProt Q9WUP4, EC 1.3.1.94, 1.3.1.22
  a di-trans,poly-cis-polyprenal + NADPH + H(+) => a di-trans,poly-cis-dolichal + NADP(+) [RHEA:80727]
  a 3-oxo-Delta(4)-steroid + NADPH + H(+) => a 3-oxo-5alpha-steroid + NADP(+) [RHEA:54384]
  5alpha-androstan-3,17-dione + NADP(+) => androst-4-ene-3,17-dione + NADPH + H(+) [RHEA:50816]
  testosterone + NADPH + H(+) => 17beta-hydroxy-5alpha-androstan-3-one + NADP(+) [RHEA:50820]
  Location: Endoplasmic reticulum membrane; Multi-pass membrane protein
  Function: Plays a key role in early steps of protein N-linked glycosylation by being involved in the conversion of polyprenol into dolichol (PubMed:20637498). Acts as a polyprenal reductase that mediates the reduction of polyprenal into dolichal in a NADP-dependent mechanism (By similarity). Dolichols are required for the synthesis of dolichol-linked monosaccharides and the oligosaccharide precursor used for N-glycosylation (PubMed:20637498). Also able to convert testosterone (T) into 5-alpha-dihydrotestosterone (DHT) (By similarity).
  Evidence for the pathway: experimental (PMID:20637498)
Member: CMP-N-acetylneuraminate-beta-galactosamide-alpha-2,3-sialyltransferase 1, gene St3gal1, UniProt P54751, EC 2.4.3.4, 2.4.3.2
  a beta-D-galactosyl-(1->3)-N-acetyl-alpha-D-galactosaminyl derivative + CMP-N-acetyl-beta-neuraminate => an N-acetyl-alpha-neuraminyl-(2->3)-beta-D-galactosyl-(1->3)-N-acetyl-alpha-D-galactosaminyl derivative + CMP + H(+) [RHEA:21616] PMID:10755614, PMID:8144500, PMID:8375377
  a ganglioside GM1 (d18:1(4E)) + CMP-N-acetyl-beta-neuraminate => a ganglioside GD1a (d18:1(4E)) + CMP + H(+) [RHEA:18021] PMID:8144500, PMID:8375377
  ganglioside GM1 (d18:1(4E)/18:0) + CMP-N-acetyl-beta-neuraminate => ganglioside GD1a (18:1(4E)/18:0) + CMP + H(+) [RHEA:48248] PMID:8144500, PMID:8375377
  a ganglioside GA1 + CMP-N-acetyl-beta-neuraminate => a ganglioside GM1b + CMP + H(+) [RHEA:48244] PMID:8144500, PMID:8375377, PMID:9184827
  a ganglioside GA1 (d18:1(4E)) + CMP-N-acetyl-beta-neuraminate => a ganglioside GM1b (d18:1(4E)) + CMP + H(+) [RHEA:47560]
  a ganglioside GD1b + CMP-N-acetyl-beta-neuraminate => a ganglioside GT1b + CMP + H(+) [RHEA:48240] PMID:8144500, PMID:8375377
  a 3-O-[beta-D-galactosyl-(1->3)-N-acetyl-alpha-D-galactosaminyl]-L-threonyl-[protein] + CMP-N-acetyl-beta-neuraminate => a 3-O-[N-acetyl-alpha-neuraminyl-(2->3)-beta-D-galactosyl-(1->3)-N-acetyl-alpha-D-galactosaminyl]-L-threonyl-[protein] + CMP + H(+) [RHEA:56208]
  a 3-O-[beta-D-galactosyl-(1->3)-N-acetyl-alpha-D-galactosaminyl]-L-seryl-[protein] + CMP-N-acetyl-beta-neuraminate => a 3-O-[N-acetyl-alpha-neuraminyl-(2->3)-beta-D-galactosyl-(1->3)-N-acetyl-alpha-D-galactosaminyl]-L-seryl-[protein] + CMP + H(+) [RHEA:56204]
  Location: Golgi apparatus, Golgi stack membrane; Single-pass type II membrane protein. Golgi apparatus, trans-Golgi network membrane; Single-pass type II membrane protein. Secreted
  Function: A beta-galactoside alpha2->3 sialyltransferase involved in terminal sialylation of glycoproteins and glycolipids (PubMed:8375377, PubMed:9184827). Catalyzes the transfer of sialic acid (N-acetyl-neuraminic acid; Neu5Ac) from the nucleotide sugar donor CMP-Neu5Ac onto acceptor Galbeta-(1->3)-GalNAc-terminated glycoconjugates through an alpha2-3 linkage (PubMed:10755614, PubMed:8144500, PubMed:8375377, PubMed:9184827). Adds sialic acid to the core 1 O-glycan, Galbeta-(1->3)-GalNAc-O-Ser/Thr, which is a major structure of mucin-type O-glycans. As part of a homeostatic mechanism that regulates CD8-positive T cell numbers, sialylates core 1 O-glycans of T cell glycoproteins, SPN/CD43 and PTPRC/CD45. Prevents premature apoptosis of thymic CD8-positive T cells prior to peripheral emigration, whereas in the secondary lymphoid organs controls the survival of CD8-positive memory T cells generated following a successful immune response (PubMed:10755614). Transfers sialic acid to asialofetuin, presumably onto Galbeta-(1->3)-GalNAc-O-Ser (PubMed:8375377). Sialylates GM1a, GA1 and GD1b gangliosides to form GD1a, GM1b and GT1b, respectively (PubMed:8144500, PubMed:8375377, PubMed:9184827).
  Evidence for the pathway: curator inference (PMID:10755614)
Member: CMP-N-acetylneuraminate-beta-galactosamide-alpha-2,3-sialyltransferase 2, gene St3gal2, UniProt Q11204, EC 2.4.3.4, 2.4.3.2
  a beta-D-galactosyl-(1->3)-N-acetyl-alpha-D-galactosaminyl derivative + CMP-N-acetyl-beta-neuraminate => an N-acetyl-alpha-neuraminyl-(2->3)-beta-D-galactosyl-(1->3)-N-acetyl-alpha-D-galactosaminyl derivative + CMP + H(+) [RHEA:21616] PMID:8144500, PMID:9184827
  a ganglioside GM1 (d18:1(4E)) + CMP-N-acetyl-beta-neuraminate => a ganglioside GD1a (d18:1(4E)) + CMP + H(+) [RHEA:18021] PMID:8144500
  ganglioside GM1 (d18:1(4E)/18:0) + CMP-N-acetyl-beta-neuraminate => ganglioside GD1a (18:1(4E)/18:0) + CMP + H(+) [RHEA:48248] PMID:8144500
  a ganglioside GA1 + CMP-N-acetyl-beta-neuraminate => a ganglioside GM1b + CMP + H(+) [RHEA:48244] PMID:8144500, PMID:9184827
  a ganglioside GA1 (d18:1(4E)) + CMP-N-acetyl-beta-neuraminate => a ganglioside GM1b (d18:1(4E)) + CMP + H(+) [RHEA:47560] PMID:8144500
  a ganglioside GD1b + CMP-N-acetyl-beta-neuraminate => a ganglioside GT1b + CMP + H(+) [RHEA:48240] PMID:8144500
  a ganglioside GD1b (d18:1(4E)) + CMP-N-acetyl-beta-neuraminate => a ganglioside GT1b (d18:1(4E)) + CMP + H(+) [RHEA:47572] PMID:8144500
  a globoside GalGb4Cer + CMP-N-acetyl-beta-neuraminate => a globoside MSGG + CMP + H(+) [RHEA:65372]
  Location: Golgi apparatus, Golgi stack membrane; Single-pass type II membrane protein. Secreted
  Evidence for the pathway: curator inference (PMID:8144500)
Member: CMP-N-acetylneuraminate-beta-1,4-galactoside alpha-2,3-sialyltransferase, gene St3gal3, UniProt P97325, EC 2.4.3.6
  a beta-D-galactosyl-(1->4)-N-acetyl-beta-D-glucosaminyl derivative + CMP-N-acetyl-beta-neuraminate = an N-acetyl-alpha-neuraminyl-(2->3)-beta-D-galactosyl-(1->4)-N-acetyl-beta-D-glucosaminyl derivative + CMP + H(+) [RHEA:52316] PMID:9184827
  Location: Membrane; Single-pass type II membrane protein. Golgi apparatus, Golgi stack membrane; Single-pass type II membrane protein
Member: CMP-N-acetylneuraminate-beta-galactosamide-alpha-2,3-sialyltransferase 4, gene St3gal4, UniProt Q91Y74, EC 2.4.3.2, 2.4.3.4, 2.4.3.6
  a beta-D-galactosyl-(1->3)-N-acetyl-beta-D-galactosaminyl derivative + CMP-N-acetyl-beta-neuraminate => an N-acetyl-alpha-neuraminyl-(2->3)-beta-D-galactosyl-(1->3)-N-acetyl-beta-D-galactosaminyl derivative + CMP + H(+) [RHEA:52380]
  a beta-D-galactosyl-(1->3)-N-acetyl-alpha-D-galactosaminyl derivative + CMP-N-acetyl-beta-neuraminate => an N-acetyl-alpha-neuraminyl-(2->3)-beta-D-galactosyl-(1->3)-N-acetyl-alpha-D-galactosaminyl derivative + CMP + H(+) [RHEA:21616]
  a beta-D-galactosyl-(1->4)-N-acetyl-beta-D-glucosaminyl derivative + CMP-N-acetyl-beta-neuraminate => an N-acetyl-alpha-neuraminyl-(2->3)-beta-D-galactosyl-(1->4)-N-acetyl-beta-D-glucosaminyl derivative + CMP + H(+) [RHEA:52316]
  a ganglioside GM1 (d18:1(4E)) + CMP-N-acetyl-beta-neuraminate => a ganglioside GD1a (d18:1(4E)) + CMP + H(+) [RHEA:18021]
  a ganglioside GA1 (d18:1(4E)) + CMP-N-acetyl-beta-neuraminate => a ganglioside GM1b (d18:1(4E)) + CMP + H(+) [RHEA:47560]
  a ganglioside GT1c (d18:1(4E)) + CMP-N-acetyl-beta-neuraminate => a ganglioside GQ1c (d18:1(4E)) + CMP + H(+) [RHEA:47588]
  a neolactoside nLc4Cer + CMP-N-acetyl-beta-neuraminate => a neolactoside IV(3)-alpha-NeuAc-nLc4Cer + CMP + H(+) [RHEA:65432]
  a neolactoside nLc4Cer(d18:1(4E)) + CMP-N-acetyl-beta-neuraminate => a neolactoside IV(3)-alpha-NeuAc-nLc4Cer(d18:1(4E)) + CMP + H(+) [RHEA:18913]
  Location: Golgi apparatus, Golgi stack membrane; Single-pass type II membrane protein
Member: Beta-galactoside alpha-2,6-sialyltransferase 1, gene St6gal1, UniProt Q64685, EC 2.4.3.1
  a beta-D-galactoside + CMP-N-acetyl-beta-neuraminate => an N-acetyl-alpha-neuraminyl-(2->6)-beta-D-galactosyl derivative + CMP + H(+) [RHEA:52104] PMID:22039275
  an N(4)-{beta-D-Gal-(1->4)-beta-D-GlcNAc-(1->2)-alpha-D-Man-(1->3)-[beta-D-Gal-(1->4)-beta-D-GlcNAc-(1->2)-alpha-D-Man-(1->6)]-beta-D-Man-(1->4)-beta-D-GlcNAc-(1->4)-[alpha-L-Fuc-(1->6)]-beta-D-GlcNAc}-L-asparaginyl-[protein] + CMP-N-acetyl-beta-neuraminate => an N(4)-{alpha-Neu5Ac-(2->6)-beta-D-Gal-(1->4)-beta-D-GlcNAc-(1->2)-alpha-D-Man-(1->3)-[beta-D-Gal-(1->4)-beta-D-GlcNAc-(1->2)-alpha-D-Man-(1->6)]-beta-D-Man-(1->4)-beta-D-GlcNAc-(1->4)-[alpha-L-Fuc-(1->6)]-beta-D-GlcNAc}-L-asparaginyl-[protein] + CMP + H(+) [RHEA:83927]
  an N(4)-{alpha-Neu5Ac-(2->6)-beta-D-Gal-(1->4)-beta-D-GlcNAc-(1->2)-alpha-D-Man-(1->3)-[beta-D-Gal-(1->4)-beta-D-GlcNAc-(1->2)-alpha-D-Man-(1->6)]-beta-D-Man-(1->4)-beta-D-GlcNAc-(1->4)-[alpha-L-Fuc-(1->6)]-beta-D-GlcNAc}-L-asparaginyl-[protein] + CMP-N-acetyl-beta-neuraminate => an N(4)-{alpha-Neu5Ac-(2->6)-beta-D-Gal-(1->4)-beta-D-GlcNAc-(1->2)-alpha-D-Man-(1->3)-[alpha-Neu5Ac-(2->6)-beta-D-Gal-(1->4)-beta-D-GlcNAc-(1->2)-alpha-D-Man-(1->6)]-beta-D-Man-(1->4)-beta-D-GlcNAc-(1->4)-[alpha-L-Fuc-(1->6)]-beta-D-GlcNAc}-L-asparaginyl-[protein] + CMP + H(+) [RHEA:83931]
  an N(4)-{beta-D-GlcNAc-(1->2)-alpha-D-Man-(1->3)-[beta-D-Gal-(1->4)-beta-D-GlcNAc-(1->2)-alpha-D-Man-(1->6)]-beta-D-Man-(1->4)-beta-D-GlcNAc-(1->4)-[alpha-L-Fuc-(1->6)]-beta-D-GlcNAc}-L-asparaginyl-[protein] + CMP-N-acetyl-beta-neuraminate => an N(4)-{beta-D-GlcNAc-(1->2)-alpha-D-Man-(1->3)-[alpha-Neu5Ac-(2->6)-beta-D-Gal-(1->4)-beta-D-GlcNAc-(1->2)-alpha-D-Man-(1->6)]-beta-D-Man-(1->4)-beta-D-GlcNAc-(1->4)-[alpha-L-Fuc-(1->6)]-beta-D-GlcNAc}-L-asparaginyl-[protein] + CMP + H(+) [RHEA:85275]
  an N(4)-{beta-D-Gal-(1->4)-beta-D-GlcNAc-(1->2)-alpha-D-Man-(1->3)-[beta-D-Gal-(1->4)-beta-D-GlcNAc-(1->2)-alpha-D-Man-(1->6)]-beta-D-Man-(1->4)-beta-D-GlcNAc-(1->4)-beta-D-GlcNAc}-L-asparaginyl-[protein] + CMP-N-acetyl-beta-neuraminate => an N(4)-{alpha-Neu5Ac-(2->6)-beta-D-Gal-(1->4)-beta-D-GlcNAc-(1->2)-alpha-D-Man-(1->3)-[beta-D-Gal-(1->4)-beta-D-GlcNAc-(1->2)-alpha-D-Man-(1->6)]-beta-D-Man-(1->4)-beta-D-GlcNAc-(1->4)-beta-D-GlcNAc}-L-asparaginyl-[protein] + CMP + H(+) [RHEA:82947]
  an N(4)-{alpha-Neu5Ac-(2->6)-beta-D-Gal-(1->4)-beta-D-GlcNAc-(1->2)-alpha-D-Man-(1->3)-[beta-D-Gal-(1->4)-beta-D-GlcNAc-(1->2)-alpha-D-Man-(1->6)]-beta-D-Man-(1->4)-beta-D-GlcNAc-(1->4)-beta-D-GlcNAc}-L-asparaginyl-[protein] + CMP-N-acetyl-beta-neuraminate => an N(4)-{alpha-Neu5Ac-(2->6)-beta-D-Gal-(1->4)-beta-D-GlcNAc-(1->2)-alpha-D-Man-(1->3)-[alpha-Neu5Ac-(2->6)-beta-D-Gal-(1->4)-beta-D-GlcNAc-(1->2)-alpha-D-Man-(1->6)]-beta-D-Man-(1->4)-beta-D-GlcNAc-(1->4)-beta-D-GlcNAc}-L-asparaginyl-[protein] + CMP + H(+) [RHEA:84119]
  an N(4)-{beta-D-GlcNAc-(1->2)-alpha-D-Man-(1->3)-[beta-D-GlcNAc-(1->4)]-[beta-D-Gal-(1->4)-beta-D-GlcNAc-(1->2)-alpha-D-Man-(1->6)]-beta-D-Man-(1->4)-beta-D-GlcNAc-(1->4)-[alpha-L-Fuc-(1->6)]-beta-D-GlcNAc}-L-asparaginyl-[protein] + CMP-N-acetyl-beta-neuraminate => an N(4)-{beta-D-GlcNAc-(1->2)-alpha-D-Man-(1->3)-[beta-D-GlcNAc-(1->4)]-[alpha-Neu5Ac-(2->6)-beta-D-Gal-(1->4)-beta-D-GlcNAc-(1->2)-alpha-D-Man-(1->6)]-beta-D-Man-(1->4)-beta-D-GlcNAc-(1->4)-[alpha-L-Fuc-(1->6)]-beta-D-GlcNAc}-L-asparaginyl-[protein] + CMP + H(+) [RHEA:85395]
  an N(4)-{beta-D-Gal-(1->4)-beta-D-GlcNAc-(1->2)-alpha-D-Man-(1->3)-[beta-D-GlcNAc-(1->4)]-[beta-D-Gal-(1->4)-beta-D-GlcNAc-(1->2)-alpha-D-Man-(1->6)]-beta-D-Man-(1->4)-beta-D-GlcNAc-(1->4)-[alpha-L-Fuc-(1->6)]-beta-D-GlcNAc}-L-asparaginyl-[protein] + CMP-N-acetyl-beta-neuraminate => an N(4)-{alpha-Neu5Ac-(2->6)-beta-D-Gal-(1->4)-beta-D-GlcNAc-(1->2)-alpha-D-Man-(1->3)-[beta-D-GlcNAc-(1->4)]-[beta-D-Gal-(1->4)-beta-D-GlcNAc-(1->2)-alpha-D-Man-(1->6)]-beta-D-Man-(1->4)-beta-D-GlcNAc-(1->4)-[alpha-L-Fuc-(1->6)]-beta-D-GlcNAc}-L-asparaginyl-[protein] + CMP + H(+) [RHEA:84035]
  an N(4)-{beta-D-Gal-(1->4)-beta-D-GlcNAc-(1->2)-alpha-D-Man-(1->3)-[beta-D-GlcNAc-(1->4)]-[alpha-Neu5Ac-(2->3)-beta-D-Gal-(1->4)-beta-D-GlcNAc-(1->2)-alpha-D-Man-(1->6)]-beta-D-Man-(1->4)-beta-D-GlcNAc-(1->4)-[alpha-L-Fuc-(1->6)]-beta-D-GlcNAc}-L-asparaginyl-[protein] + CMP-N-acetyl-beta-neuraminate => an N(4)-{alpha-Neu5Ac-(2->6)-beta-D-Gal-(1->4)-beta-D-GlcNAc-(1->2)-alpha-D-Man-(1->3)-[beta-D-GlcNAc-(1->4)]-[alpha-Neu5Ac-(2->3)-beta-D-Gal-(1->4)-beta-D-GlcNAc-(1->2)-alpha-D-Man-(1->6)]-beta-D-Man-(1->4)-beta-D-GlcNAc-(1->4)-[alpha-L-Fuc-(1->6)]-beta-D-GlcNAc}-L-asparaginyl-[protein] + CMP + H(+) [RHEA:85403]
  an N(4)-{alpha-Neu5Ac-(2->6)-beta-D-Gal-(1->4)-beta-D-GlcNAc-(1->2)-alpha-D-Man-(1->3)-[beta-D-GlcNAc-(1->4)]-[beta-D-Gal-(1->4)-beta-D-GlcNAc-(1->2)-alpha-D-Man-(1->6)]-beta-D-Man-(1->4)-beta-D-GlcNAc-(1->4)-[alpha-L-Fuc-(1->6)]-beta-D-GlcNAc}-L-asparaginyl-[protein] + CMP-N-acetyl-beta-neuraminate => an N(4)-{alpha-Neu5Ac-(2->6)-beta-D-Gal-(1->4)-beta-D-GlcNAc-(1->2)-alpha-D-Man-(1->3)-[beta-D-GlcNAc-(1->4)]-[alpha-Neu5Ac-(2->6)-beta-D-Gal-(1->4)-beta-D-GlcNAc-(1->2)-alpha-D-Man-(1->6)]-beta-D-Man-(1->4)-beta-D-GlcNAc-(1->4)-[alpha-L-Fuc-(1->6)]-beta-D-GlcNAc}-L-asparaginyl-[protein] + CMP + H(+) [RHEA:84039]
  Location: Golgi apparatus, Golgi stack membrane; Single-pass type II membrane protein. Secreted
  Function: Transfers sialic acid from CMP-sialic acid to galactose-containing acceptor substrates (PubMed:22039275). Sialylates complex-type N-glycans attached on the fragment crystallizable (Fc) of IgGs conferring anti-inflammatory effector functions. Preferentially monosialylates the alpha(1->3) mannose antenna of Fc glycoforms with subsequent disialylation occurring at a much slower rate (By similarity).
  Evidence for the pathway: experimental (PMID:22039275)
Member: Alpha-N-acetylgalactosaminide alpha-2,6-sialyltransferase 1, gene St6galnac1, UniProt Q9QZ39, EC 2.4.3.3
  a beta-D-galactosyl-(1->3)-N-acetyl-alpha-D-galactosaminyl derivative + CMP-N-acetyl-beta-neuraminate => a beta-D-galactosyl-(1->3)-[N-acetyl-alpha-neuraminyl-(2->6)]-N-acetyl-alpha-D-galactosaminyl derivative + CMP + H(+) [RHEA:11136] PMID:10788794
  a 3-O-[N-acetyl-alpha-D-galactosaminyl]-L-seryl-[protein] + CMP-N-acetyl-beta-neuraminate => a 3-O-[N-acetyl-alpha-neuraminosyl-(2->6)-N-acetyl-alpha-D-galactosaminyl]-L-seryl-[protein] + CMP + H(+) [RHEA:81647] PMID:16207894
  a 3-O-[N-acetyl-alpha-D-galactosaminyl]-L-threonyl-[protein] + CMP-N-acetyl-beta-neuraminate => a 3-O-[N-acetyl-alpha-neuraminosyl-(2->6)-N-acetyl-alpha-D-galactosaminyl]-L-threonyl-[protein] + CMP + H(+) [RHEA:81643] PMID:16207894
  a 3-O-[beta-D-galactosyl-(1->3)-N-acetyl-alpha-D-galactosaminyl]-L-seryl-[protein] + CMP-N-acetyl-beta-neuraminate => a 3-O-{beta-D-galactosyl-(1->3)-[N-acetyl-alpha-neuraminosyl-(2->6)]-N-acetyl-alpha-D-galactosaminyl}-L-seryl-[protein] + CMP + H(+) [RHEA:81655]
  a 3-O-[beta-D-galactosyl-(1->3)-N-acetyl-alpha-D-galactosaminyl]-L-threonyl-[protein] + CMP-N-acetyl-beta-neuraminate => a 3-O-{beta-D-galactosyl-(1->3)-[N-acetyl-alpha-neuraminosyl-(2->6)]-N-acetyl-alpha-D-galactosaminyl}-L-threonyl-[protein] + CMP + H(+) [RHEA:81651]
  a 3-O-[N-acetyl-alpha-neuraminyl-(2->3)-beta-D-galactosyl-(1->3)-N-acetyl-alpha-D-galactosaminyl]-L-threonyl-[protein] + CMP-N-acetyl-beta-neuraminate => a 3-O-{alpha-Neu5Ac-(2->3)-beta-D-Gal-(1->3)-[alpha-Neu5Ac-(2->6)]-alpha-D-GalNAc}-L-threonyl-[protein] + CMP + H(+) [RHEA:81659]
  Location: Golgi apparatus membrane; Single-pass type II membrane protein
  Evidence for the pathway: curator inference (PMID:10788794)
Member: Alpha-N-acetylgalactosaminide alpha-2,6-sialyltransferase 2, gene St6galnac2, UniProt P70277, EC 2.4.3.3
  a beta-D-galactosyl-(1->3)-N-acetyl-alpha-D-galactosaminyl derivative + CMP-N-acetyl-beta-neuraminate => a beta-D-galactosyl-(1->3)-[N-acetyl-alpha-neuraminyl-(2->6)]-N-acetyl-alpha-D-galactosaminyl derivative + CMP + H(+) [RHEA:11136] PMID:8662927
  a 3-O-[N-acetyl-alpha-D-galactosaminyl]-L-threonyl-[protein] + CMP-N-acetyl-beta-neuraminate => a 3-O-[N-acetyl-alpha-neuraminosyl-(2->6)-N-acetyl-alpha-D-galactosaminyl]-L-threonyl-[protein] + CMP + H(+) [RHEA:81643]
  a 3-O-[N-acetyl-alpha-neuraminyl-(2->3)-beta-D-galactosyl-(1->3)-N-acetyl-alpha-D-galactosaminyl]-L-threonyl-[protein] + CMP-N-acetyl-beta-neuraminate => a 3-O-{alpha-Neu5Ac-(2->3)-beta-D-Gal-(1->3)-[alpha-Neu5Ac-(2->6)]-alpha-D-GalNAc}-L-threonyl-[protein] + CMP + H(+) [RHEA:81659]
  Location: Golgi apparatus membrane; Single-pass type II membrane protein
  Evidence for the pathway: experimental (PMID:8662927)
Member: Alpha-N-acetylgalactosaminide alpha-2,6-sialyltransferase 3, gene St6galnac3, UniProt Q9WUV2, EC 2.4.3.7
  an alpha-Neu5Ac-(2->3)-beta-D-Gal-(1->3)-D-GlcNAc derivative + CMP-N-acetyl-beta-neuraminate => an alpha-Neu5Ac-(2->3)-beta-D-Gal-(1->3)-[alpha-Neu5Ac-(2->6)]-D-GlcNAc derivative + CMP + H(+) [RHEA:53896] PMID:10207017
  a ganglioside GM1b (d18:1(4E)) + CMP-N-acetyl-beta-neuraminate => a ganglioside GD1alpha (d18:1(4E)) + CMP + H(+) [RHEA:41968] PMID:10207017, PMID:10601645
  a globoside MSGG + CMP-N-acetyl-beta-neuraminate => a globoside DSGG + CMP + H(+) [RHEA:56088]
  3-O-[alpha-Neu5Ac-(2->3)-beta-D-Gal-(1->3)-alpha-D-GalNAc]-L-Ser-[protein] + CMP-N-acetyl-beta-neuraminate => a 3-O-{alpha-Neu5Ac-(2->3)-beta-D-Gal-(1->3)-[alpha-Neu5Ac-(2->6)]-alpha-D-GalNAc}-L-seryl-[protein] + CMP + H(+) [RHEA:65280] PMID:10207017
  3-O-[alpha-Neu5Ac-(2->3)-beta-D-Gal-(1->3)-alpha-D-GalNAc]-L-Thr-[protein] + CMP-N-acetyl-beta-neuraminate => a 3-O-{alpha-Neu5Ac-(2->3)-beta-D-Gal-(1->3)-[alpha-Neu5Ac-(2->6)]-alpha-D-GalNAc}-L-threonyl-[protein] + CMP + H(+) [RHEA:65284] PMID:10207017
  Location: Golgi apparatus membrane; Single-pass type II membrane protein
  Function: Transfers the sialyl group (N-acetyl-alpha-neuraminyl or NeuAc) from CMP-NeuAc to the GalNAc residue on the NeuAc-alpha-2,3-Gal-beta-1,3-GalNAc sequence of glycoproteins and glycolipids forming an alpha-2,6-linkage. Produces branched type disialyl structures by transfer of a sialyl group onto a GalNAc residue inside the backbone core chains. ST6GalNAcIII prefers glycolipids to glycoproteins, predominantly catalyzing the biosynthesis of ganglioside GD1alpha from GM1b (PubMed:10207017, PubMed:10601645). GD1alpha is a critical molecule in the communication and interaction between neuronal cells and their supportive cells, particularly in brain tissues, and functions as an adhesion molecule in the process of metastasis (By similarity). Sialylation of glycoproteins or glycosphingolipids is very important in tumor development, neuronal development, nerve repair, immunological processes and regulation of hormone sensitivity (By similarity).
  Evidence for the pathway: curator inference (PMID:10207017, PMID:10601645)
Member: Alpha-N-acetyl-neuraminyl-2,3-beta-galactosyl-1,3-N-acetyl-galactosaminide alpha-2,6-sialyltransferase, gene St6galnac4, UniProt Q9R2B6, EC 2.4.3.7
  an alpha-Neu5Ac-(2->3)-beta-D-Gal-(1->3)-D-GlcNAc derivative + CMP-N-acetyl-beta-neuraminate => an alpha-Neu5Ac-(2->3)-beta-D-Gal-(1->3)-[alpha-Neu5Ac-(2->6)]-D-GlcNAc derivative + CMP + H(+) [RHEA:53896] PMID:10207017, PMID:10601645
  N-acetyl-alpha-neuraminosyl-(2->3)-beta-D-galactosyl-(1->3)-N-acetyl-D-galactosamine + CMP-N-acetyl-beta-neuraminate => N-acetyl-alpha-neuraminosyl-(2->3)-beta-D-galactosyl-(1->3)-[N-acetyl-alpha-neuraminosyl-(2->6)]-N-acetyl-D-galactosamine + CMP + H(+) [RHEA:65288] PMID:10207017
  a ganglioside GM1b (d18:1(4E)) + CMP-N-acetyl-beta-neuraminate => a ganglioside GD1alpha (d18:1(4E)) + CMP + H(+) [RHEA:41968] PMID:10207017, PMID:10601645
  3-O-[alpha-Neu5Ac-(2->3)-beta-D-Gal-(1->3)-alpha-D-GalNAc]-L-Ser-[protein] + CMP-N-acetyl-beta-neuraminate => a 3-O-{alpha-Neu5Ac-(2->3)-beta-D-Gal-(1->3)-[alpha-Neu5Ac-(2->6)]-alpha-D-GalNAc}-L-seryl-[protein] + CMP + H(+) [RHEA:65280] PMID:10207017
  3-O-[alpha-Neu5Ac-(2->3)-beta-D-Gal-(1->3)-alpha-D-GalNAc]-L-Thr-[protein] + CMP-N-acetyl-beta-neuraminate => a 3-O-{alpha-Neu5Ac-(2->3)-beta-D-Gal-(1->3)-[alpha-Neu5Ac-(2->6)]-alpha-D-GalNAc}-L-threonyl-[protein] + CMP + H(+) [RHEA:65284] PMID:10207017
  Location: Golgi apparatus membrane; Single-pass type II membrane protein
  Function: Transfers the sialyl group (N-acetyl-alpha-neuraminyl or NeuAc) from CMP-NeuAc to the GalNAc residue on the NeuAc-alpha-2,3-Gal-beta-1,3-GalNAc sequence of glycoproteins and glycolipids forming an alpha-2,6-linkage. Produces branched type disialyl structures by transfer of a sialyl group onto a GalNAc residue inside the backbone core chains (PubMed:10207017, PubMed:10601645). Prefers O-glycans to glycoproteins or glycolipids (PubMed:10207017).
  Evidence for the pathway: curator inference (PMID:10207017, PMID:10601645)
Member: Alpha-N-acetylneuraminide alpha-2,8-sialyltransferase, gene St8sia1, UniProt Q64687, EC 2.4.3.8
  an N-acetyl-alpha-neuraminyl-(2->3)-beta-D-galactosyl derivative + CMP-N-acetyl-beta-neuraminate = an N-acetyl-alpha-neuraminyl-(2->8)-N-acetyl-alpha-neuraminyl-(2->3)-beta-D-galactosyl derivative + CMP + H(+) [RHEA:19313] PMID:8910600
  a ganglioside GM3 (d18:1(4E)) + CMP-N-acetyl-beta-neuraminate => a ganglioside GD3 (d18:1(4E)) + CMP + H(+) [RHEA:41760] PMID:8910600
  a ganglioside GD3 (d18:1(4E)) + CMP-N-acetyl-beta-neuraminate => a ganglioside GT3 (d18:1(4E)) + CMP + H(+) [RHEA:41764] PMID:8910600
  a ganglioside GD1a (d18:1(4E)) + CMP-N-acetyl-beta-neuraminate => a ganglioside GT1a (d18:1(4E)) + CMP + H(+) [RHEA:41768] PMID:8910600
  a ganglioside GT1b (d18:1(4E)) + CMP-N-acetyl-beta-neuraminate => a ganglioside GQ1b (d18:1(4E)) + CMP + H(+) [RHEA:41772] PMID:8910600
  a ganglioside GM1b (d18:1(4E)) + CMP-N-acetyl-beta-neuraminate => a ganglioside GD1c (d18:1(4E)) + CMP + H(+) [RHEA:47576] PMID:8910600
  a ganglioside GD3 + CMP-N-acetyl-beta-neuraminate => a ganglioside GT3 + CMP + H(+) [RHEA:77295]
  [alpha-N-acetylneuraminyl-(2->8)](n)-alpha-N-acetylneuraminyl-(2->8)-alpha-N-acetylneuraminyl-(2->3)-beta-D-galactosyl-(1->4)-beta-D-glucosyl-(1<->1)-ceramide + CMP-N-acetyl-beta-neuraminate => [alpha-N-acetylneuraminyl-(2->8)](n+1)-alpha-N-acetylneuraminyl-(2->8)-alpha-N-acetylneuraminyl-(2->3)-beta-D-galactosyl-(1->4)-beta-D-glucosyl-(1<->1)-ceramide + CMP + H(+) [RHEA:77371]
  Location: Golgi apparatus membrane; Single-pass type II membrane protein
Member: Alpha-2,8-sialyltransferase 8B, gene St8sia2, UniProt O35696, EC 2.4.3.-
  [N-acetyl-alpha-D-neuraminosyl-(2->8)](n) + CMP-N-acetyl-beta-neuraminate => [N-acetyl-alpha-D-neuraminosyl-(2->8)](n+1) + CMP + H(+) [RHEA:77367] PMID:7875291
  Location: Golgi apparatus membrane; Single-pass type II membrane protein. Secreted. Cell membrane
  Evidence for the pathway: experimental (PMID:7875291)
Member: Alpha-N-acetylneuraminate alpha-2,8-sialyltransferase ST8SIA3, gene St8sia3, UniProt Q64689, EC 2.4.3.-, 2.4.3.8
  a ganglioside GM3 (d18:1(4E)) + CMP-N-acetyl-beta-neuraminate => a ganglioside GD3 (d18:1(4E)) + CMP + H(+) [RHEA:41760] PMID:7782326
  a ganglioside GM3 + CMP-N-acetyl-beta-neuraminate => a ganglioside GD3 + CMP + H(+) [RHEA:48288] PMID:7782326
  an N-acetyl-alpha-neuraminyl-(2->3)-beta-D-galactosyl derivative + CMP-N-acetyl-beta-neuraminate => an N-acetyl-alpha-neuraminyl-(2->8)-N-acetyl-alpha-neuraminyl-(2->3)-beta-D-galactosyl derivative + CMP + H(+) [RHEA:19313] PMID:7782326
  an N-acetyl-alpha-neuraminyl-(2->3)-beta-D-galactosyl-(1->4)-N-acetyl-beta-D-glucosaminyl derivative + CMP-N-acetyl-beta-neuraminate => an alpha-Neu5Ac-(2->8)-alpha-Neu5Ac-(2->3)-beta-D-Gal-(1->4)-beta-D-GlcNAc derivative + CMP + H(+) [RHEA:77387] PMID:7782326
  Location: Golgi apparatus membrane; Single-pass type II membrane protein
  Evidence for the pathway: experimental (PMID:7782326)
Member: Alpha-2,8-sialyltransferase 8E, gene St8sia5, UniProt P70126, EC 2.4.99.-
  a ganglioside GT1b (d18:1(4E)) + CMP-N-acetyl-beta-neuraminate => a ganglioside GQ1b (d18:1(4E)) + CMP + H(+) [RHEA:41772] PMID:8910600
  a ganglioside GD3 (d18:1(4E)) + CMP-N-acetyl-beta-neuraminate => a ganglioside GT3 (d18:1(4E)) + CMP + H(+) [RHEA:41764] PMID:8910600
  a ganglioside GD1a (d18:1(4E)) + CMP-N-acetyl-beta-neuraminate => a ganglioside GT1a (d18:1(4E)) + CMP + H(+) [RHEA:41768] PMID:8910600
  a ganglioside GM1b (d18:1(4E)) + CMP-N-acetyl-beta-neuraminate => a ganglioside GD1c (d18:1(4E)) + CMP + H(+) [RHEA:47576]
  a ganglioside GQ1c (d18:1(4E)) + CMP-N-acetyl-beta-neuraminate => a ganglioside GP1c (d18:1(4E)) + CMP + H(+) [RHEA:47592]
  Location: Golgi apparatus membrane; Single-pass type II membrane protein
  Evidence for the pathway: experimental (PMID:8910600)
Member: Alpha-2,8-sialyltransferase 8F, gene St8sia6, UniProt Q8K4T1, EC 2.4.99.-
  a ganglioside GM3 + CMP-N-acetyl-beta-neuraminate = a ganglioside GD3 + CMP + H(+) [RHEA:48288] PMID:11980897
  a ganglioside GM3 (d18:1(4E)) + CMP-N-acetyl-beta-neuraminate = a ganglioside GD3 (d18:1(4E)) + CMP + H(+) [RHEA:41760] PMID:11980897
  a ganglioside GD1a (d18:1(4E)) + CMP-N-acetyl-beta-neuraminate = a ganglioside GT1a (d18:1(4E)) + CMP + H(+) [RHEA:41768] PMID:11980897
  a ganglioside GD1a + CMP-N-acetyl-beta-neuraminate = a ganglioside GT1a + CMP + H(+) [RHEA:48912] PMID:11980897
  a ganglioside GM1b (d18:1(4E)) + CMP-N-acetyl-beta-neuraminate = a ganglioside GD1c (d18:1(4E)) + CMP + H(+) [RHEA:47576] PMID:11980897
  a ganglioside GM1b + CMP-N-acetyl-beta-neuraminate = a ganglioside GD1c + CMP + H(+) [RHEA:48916] PMID:11980897
  a ganglioside GM4 (d18:1(4E)) + CMP-N-acetyl-beta-neuraminate = an N-acetyl-alpha-neuraminosyl-(2->8)-N-acetyl-alpha-neuraminosyl-(2->3)-beta-D-galactosyl-(1<->1')-N-acylsphing-4-enine + CMP + H(+) [RHEA:48924] PMID:11980897
  N-acetyl-alpha-neuraminosyl-(2->3)-beta-D-galactosyl-(1<->1')-ceramide + CMP-N-acetyl-beta-neuraminate = N-acetyl-alpha-neuraminosyl-(2->8)-N-acetyl-alpha-neuraminosyl-(2->3)-beta-D-galactosyl-(1<->1')-ceramide + CMP + H(+) [RHEA:48928] PMID:11980897
  a ganglioside GT1b (d18:1(4E)) + CMP-N-acetyl-beta-neuraminate = a ganglioside GQ1b (d18:1(4E)) + CMP + H(+) [RHEA:41772] PMID:11980897
  a ganglioside GT1b + CMP-N-acetyl-beta-neuraminate = a ganglioside GQ1b + CMP + H(+) [RHEA:48932] PMID:11980897
  Location: Golgi apparatus membrane; Single-pass type II membrane protein
  Function: Alpha-2,8-sialyltransferase that prefers O-glycans to N-glycans or glycolipids as acceptor substrates. The minimal acceptor substrate is the NeuAc-alpha-2,3(6)-Gal sequence at the non-reducing end of their carbohydrate groups.
Member: Dolichyl-diphosphooligosaccharide--protein glycosyltransferase subunit STT3A, gene Stt3a, UniProt P46978, EC 2.4.99.18
  a di-trans,poly-cis-dolichyl diphosphooligosaccharide + L-asparaginyl-[protein] = N(4)-(oligosaccharide-(1->4)-N-acetyl-beta-D-glucosaminyl-(1->4)-N-acetyl-beta-D-glucosaminyl)-L-asparaginyl-[protein] + a di-trans,poly-cis-dolichyl diphosphate + H(+) [RHEA:22980]
  Cofactors: Mg(2+), Mn(2+)
  Location: Endoplasmic reticulum. Endoplasmic reticulum membrane; Multi-pass membrane protein
  Evidence for the pathway: by similarity
Member: Dolichyl-diphosphooligosaccharide--protein glycosyltransferase subunit STT3B, gene Stt3b, UniProt Q3TDQ1, EC 2.4.99.18
  a di-trans,poly-cis-dolichyl diphosphooligosaccharide + L-asparaginyl-[protein] = N(4)-(oligosaccharide-(1->4)-N-acetyl-beta-D-glucosaminyl-(1->4)-N-acetyl-beta-D-glucosaminyl)-L-asparaginyl-[protein] + a di-trans,poly-cis-dolichyl diphosphate + H(+) [RHEA:22980]
  Cofactors: Mg(2+), Mn(2+)
  Location: Endoplasmic reticulum membrane; Multi-pass membrane protein
  Evidence for the pathway: by similarity
Member: Dolichyl-diphosphooligosaccharide--protein glycosyltransferase subunit TMEM258, gene Tmem258, UniProt P61166
  Location: Membrane; Multi-pass membrane protein. Endoplasmic reticulum. Cytoplasm
  Function: Subunit of the oligosaccharyl transferase (OST) complex that catalyzes the initial transfer of a defined glycan (Glc(3)Man(9)GlcNAc(2) in eukaryotes) from the lipid carrier dolichol-pyrophosphate to an asparagine residue within an Asn-Xaa-Ser/Thr consensus motif in nascent polypeptide chains, the first step in protein N-glycosylation (By similarity). N-glycosylation occurs cotranslationally and the complex associates with the Sec61 complex at the channel-forming translocon complex that mediates protein translocation across the endoplasmic reticulum (ER). All subunits are required for a maximal enzyme activity. Involved in ER homeostasis in the colonic epithelium.
  Evidence for the pathway: by similarity
Member: Protein O-mannosyl-transferase TMTC1, gene Tmtc1, UniProt Q3UV71, EC 2.4.1.109
  a di-trans,poly-cis-dolichyl beta-D-mannosyl phosphate + L-seryl-[protein] = 3-O-(alpha-D-mannosyl)-L-seryl-[protein] + a di-trans,poly-cis-dolichyl phosphate + H(+) [RHEA:17377]
  a di-trans,poly-cis-dolichyl beta-D-mannosyl phosphate + L-threonyl-[protein] = 3-O-(alpha-D-mannosyl)-L-threonyl-[protein] + a di-trans,poly-cis-dolichyl phosphate + H(+) [RHEA:53396]
  Location: Membrane; Multi-pass membrane protein. Endoplasmic reticulum
  Function: Transfers mannosyl residues to the hydroxyl group of serine or threonine residues. The 4 members of the TMTC family are O-mannosyl-transferases dedicated primarily to the cadherin superfamily, each member seems to have a distinct role in decorating the cadherin domains with O-linked mannose glycans at specific regions. Also acts as O-mannosyl-transferase on other proteins such as PDIA3.
  Evidence for the pathway: by similarity
Member: Protein O-mannosyl-transferase TMTC2, gene Tmtc2, UniProt Q56A06, EC 2.4.1.109
  a di-trans,poly-cis-dolichyl beta-D-mannosyl phosphate + L-seryl-[protein] = 3-O-(alpha-D-mannosyl)-L-seryl-[protein] + a di-trans,poly-cis-dolichyl phosphate + H(+) [RHEA:17377]
  a di-trans,poly-cis-dolichyl beta-D-mannosyl phosphate + L-threonyl-[protein] = 3-O-(alpha-D-mannosyl)-L-threonyl-[protein] + a di-trans,poly-cis-dolichyl phosphate + H(+) [RHEA:53396]
  Location: Membrane; Multi-pass membrane protein. Endoplasmic reticulum
  Function: Transfers mannosyl residues to the hydroxyl group of serine or threonine residues. The 4 members of the TMTC family are O-mannosyl-transferases dedicated primarily to the cadherin superfamily, each member seems to have a distinct role in decorating the cadherin domains with O-linked mannose glycans at specific regions. Also acts as O-mannosyl-transferase on other proteins such as PDIA3.
  Evidence for the pathway: by similarity
Member: Protein O-mannosyl-transferase TMTC3, gene Tmtc3, UniProt Q8BRH0, EC 2.4.1.109
  a di-trans,poly-cis-dolichyl beta-D-mannosyl phosphate + L-seryl-[protein] = 3-O-(alpha-D-mannosyl)-L-seryl-[protein] + a di-trans,poly-cis-dolichyl phosphate + H(+) [RHEA:17377]
  a di-trans,poly-cis-dolichyl beta-D-mannosyl phosphate + L-threonyl-[protein] = 3-O-(alpha-D-mannosyl)-L-threonyl-[protein] + a di-trans,poly-cis-dolichyl phosphate + H(+) [RHEA:53396]
  Location: Membrane; Multi-pass membrane protein. Endoplasmic reticulum
  Function: Transfers mannosyl residues to the hydroxyl group of serine or threonine residues. The 4 members of the TMTC family are O-mannosyl-transferases dedicated primarily to the cadherin superfamily, each member seems to have a distinct role in decorating the cadherin domains with O-linked mannose glycans at specific regions. Also acts as O-mannosyl-transferase on other proteins such as PDIA3. Involved in the positive regulation of proteasomal protein degradation in the endoplasmic reticulum (ER), and the control of ER stress response.
  Evidence for the pathway: by similarity
Member: Protein O-mannosyl-transferase TMTC4, gene Tmtc4, UniProt Q8BG19, EC 2.4.1.109
  a di-trans,poly-cis-dolichyl beta-D-mannosyl phosphate + L-seryl-[protein] = 3-O-(alpha-D-mannosyl)-L-seryl-[protein] + a di-trans,poly-cis-dolichyl phosphate + H(+) [RHEA:17377]
  a di-trans,poly-cis-dolichyl beta-D-mannosyl phosphate + L-threonyl-[protein] = 3-O-(alpha-D-mannosyl)-L-threonyl-[protein] + a di-trans,poly-cis-dolichyl phosphate + H(+) [RHEA:53396]
  Location: Membrane; Multi-pass membrane protein. Endoplasmic reticulum
  Function: Transfers mannosyl residues to the hydroxyl group of serine or threonine residues. The 4 members of the TMTC family are O-mannosyl-transferases dedicated primarily to the cadherin superfamily, each member seems to have a distinct role in decorating the cadherin domains with O-linked mannose glycans at specific regions. Also acts as O-mannosyl-transferase on other proteins such as PDIA3.
  Evidence for the pathway: by similarity
Member: Dolichyl-diphosphooligosaccharide--protein glycosyltransferase subunit TUSC3, gene Tusc3, UniProt Q8BTV1
  Location: Endoplasmic reticulum membrane; Multi-pass membrane protein
  Function: Acts as accessory component of the N-oligosaccharyl transferase (OST) complex which catalyzes the transfer of a high mannose oligosaccharide from a lipid-linked oligosaccharide donor to an asparagine residue within an Asn-Xaa-Ser/Thr consensus motif in nascent polypeptide chains. Involved in N-glycosylation of STT3B-dependent substrates. Specifically required for the glycosylation of a subset of acceptor sites that are near cysteine residues; in this function seems to act redundantly with MAGT1. In its oxidized form proposed to form transient mixed disulfides with a glycoprotein substrate to facilitate access of STT3B to the unmodified acceptor site. Also has oxidoreductase-independent functions in the STT3B-containing OST complex possibly involving substrate recognition. Could indirectly play a role in Mg(2+) transport.
